MNXR132091: palmitoyl-CoA hydrolase

Reaction: 3-hydroxyhexadecanoate (MNXM1369067) + 5 H(+) (MNXM1) + CoA (MNXM727276) = 3-Hydroxypalmitoyl-CoA (MNXM36543) + H2O (WATER)
Mass and charge balanced.
Compounds:
- 3-hydroxyhexadecanoate (MNXM1369067; chebi:76613), C16H31O3, charge -1, SMILES CCCCCCCCCCCCCC(O)CC(=O)[O-]
- H(+) (MNXM1; mnx:PROTON), H, charge 1, SMILES [H+]
- CoA (MNXM727276; chebi:57287), C21H32N7O16P3S, charge -4, SMILES CC(C)(COP(=O)([O-])OP(=O)([O-])OC[C@H]1O[C@@H](N2C=NC3=C2N=CN=C3N)[C@H](O)[C@@H]1OP(=O)([O-])[O-])[C@@H](O)C(=O)NCCC(=O)NCCS
- 3-Hydroxypalmitoyl-CoA (MNXM36543; chebi:165614), C37H66N7O18P3S, charge 0, SMILES CCCCCCCCCCCCC[C@H](O)CC(=O)SCCNC(=O)CCNC(=O)[C@H](O)C(C)(C)COP(=O)(O)OP(=O)(O)OC[C@H]1O[C@@H](N2C=NC3=C2N=CN=C3N)C(O)[C@H]1OP(=O)(O)O
- H2O (WATER; mnx:WATER), H2O, charge 0, SMILES [H]O[H]
EC numbers: 3.1.2.2 (palmitoyl-CoA hydrolase)

The same reaction in each source database:
- SABIO-RK 13508: H2O + 3-Hydroxypalmitoyl-CoA = Coenzyme A + 3-Hydroxypalmitate
